Drug: Firmonertinib (USAN/INN)
KEGG drug D12956

[Properties]
  Formula: C28H31F3N8O2
  Exact mass: 568.2522
  Mol weight: 568.59

[Efficacy]
  Antineoplastic, Receptor tyrosine kinase inhibitor

[Targets]
  EGFR* [HSA_VAR:1956v2]

[Pathways of the targets]
  MAPK signaling pathway (hsa04010)
  ErbB signaling pathway (hsa04012)
  Pathways in cancer (hsa05200)

[Class]
  Antineoplastic
  DG01918  Tyrosine kinase inhibitor
  DG01917  Receptor tyrosine kinase inhibitor

[Classification]
  Anatomical Therapeutic Chemical (ATC) classification > L ANTINEOPLASTIC AND IMMUNOMODULATING AGENTS > L01 ANTINEOPLASTIC AGENTS > L01E PROTEIN KINASE INHIBITORS > L01EB Epidermal growth factor receptor (EGFR) tyrosine kinase inhibitors > L01EB12 Firmonertinib
  Drug groups > Antineoplastic > DG01918  Tyrosine kinase inhibitor > DG01917  Receptor tyrosine kinase inhibitor > DG03322  Firmonertinib
  Target-based classification of drugs > Protein kinases > Receptor tyrosine kinases (RTK) > EGFR family > EGFR* [HSA_VAR:1956v2]

[Comment]
  ATC code: L01EB12
  Chemical structure group: DG03322

[Cross-references]
  CAS: 1869057-83-9
  PubChem: 503268976
